Pathway: galactose metabolism
Organism: Clostridium perfringens (strain ATCC 13124 / DSM 756 / JCM 1290 / NCIMB 6125 / NCTC 8237 / Type A)

Class: Carbohydrate metabolism

Member: Galactokinase, gene galK (CPF_1552), UniProt Q0TQU5, EC 2.7.1.6
  alpha-D-galactose + ATP = alpha-D-galactose 1-phosphate + ADP + H(+) [RHEA:13553]
  Location: Cytoplasm
  Function: Catalyzes the transfer of the gamma-phosphate of ATP to D-galactose to form alpha-D-galactose-1-phosphate (Gal-1-P).
  Evidence for the pathway: by sequence model
Member: Galactose-1-phosphate uridylyltransferase, gene galT (CPF_1553), UniProt Q0TQU4, EC 2.7.7.12
  alpha-D-galactose 1-phosphate + UDP-alpha-D-glucose = alpha-D-glucose 1-phosphate + UDP-alpha-D-galactose [RHEA:13989]
  Location: Cytoplasm
  Evidence for the pathway: by sequence model
